Pathway figure: UDP-GlcNAc biosynthetic pathway in eukaryotes
Paper: Characterization, Localization, Essentiality, and High-Resolution Crystal Structure of Glucosamine 6-Phosphate N-Acetyltransferase from Trypanosoma brucei   . Karina Mariño, et al. Eukaryot Cell. 2011 Jul;10(7):985-997. PMC3147419, Fig. 1
Candidate Homo sapiens genes, from OCR of the figure and alias matching: GBGT1, PGM3, GAL

Caption: UDP-GlcNAc biosynthetic pathway in eukaryotes. Abbreviations: GFA1, glucosamine 6-phosphate synthetase (EC 2.6.1.16); PAGM, phosphoacetylglucosamine mutase (EC 5.4.2.3).
